A compound

Properties:
Formula: C6H10N4O
Exact mass: 154.0855
Mol weight: 154.17

Reactions:
(S)-Mandelate + Tetrahydropteridine + Oxygen <=> (S)-4-Hydroxymandelate + this compound (R03794, EC 1.14.16.6)
L-Phenylalanine + Tetrahydropteridine + Oxygen <=> L-Tyrosine + this compound (R12540, EC 1.14.16.1)
L-Tyrosine + Tetrahydropteridine + Oxygen <=> 3,4-Dihydroxy-L-phenylalanine + this compound (R12541, EC 1.14.16.2)
L-Tryptophan + Tetrahydropteridine + Oxygen <=> 5-Hydroxy-L-tryptophan + this compound (R12542, EC 1.14.16.4)
L-Phenylalanine + Tetrahydropteridine + Oxygen <=> 3-Hydroxy-L-phenylalanine + this compound (R12543, EC 1.14.16.7)
1-Alkyl-sn-glycerol + Tetrahydropteridine + Oxygen <=> 1-Hydroxyalkyl-sn-glycerol + this compound (R12593, EC 1.14.16.5)

The compound described above: 4a-Hydroxy-5,6,7,8-tetrahydropteridine
KEGG compound C22239

Comment:
Generic compound in reaction hierarchy

Cross-references:
PubChem: 405226430
